# 4-fluorobenzoyl CoA fluorohydrolase
KEGG reaction R08118

Equation:
4-Fluorobenzoyl-CoA + H2O <=> 4-Hydroxybenzoyl-CoA + Hydrofluoric acid

Compounds:
* H2O (C00001, H2O)
* 4-Fluorobenzoyl-CoA (C02802, C28H39FN7O17P3S)
* 4-Hydroxybenzoyl-CoA (C02949, C28H40N7O18P3S)
* Hydrofluoric acid (C16487, HF)

Substrate-product pairs:
* 4-Fluorobenzoyl-CoA / 4-Hydroxybenzoyl-CoA (RC00492)

Pathways:
* Fluorobenzoate degradation (map00364)
* Microbial metabolism in diverse environments (map01120)

Enzymes:
* 4-chlorobenzoyl-CoA dehalogenase (EC 3.8.1.7)

Orthologs:
* 4-chlorobenzoyl-CoA dehalogenase (fcbB, K14418)
